MNXR145816: Nitrilase

Reaction: gamma-amino-gamma-cyanobutanoic acid + 2 H2O = NH4(+) + L-glutamate
Mass and charge balanced.
EC numbers: 3.5.5.1 (nitrilase)

The same reaction in each source database:
- BiGG NTRLASE3 (Nitrilase): L-Glutamate + Ammonium = 2 H2O H2O + Gamma Amino gamma cyanobutanoate C5H8N2O2
- ModelSEED rxn01377 (gamma-Amino-gamma-cyanobutanoate aminohydrolase; Probable hydrolase NIT2; R01887; nitrilase): 2 H2O + 4-Amino-4-cyanobutanoic acid = NH3 + L-Glutamate
- ModelSEED rxn15273 (gamma-Amino-gamma-cyanobutanoate aminohydrolase; Probable hydrolase NIT2; R01887; nitrilase): 2 H2O + 4-Amino-4-cyanobutanoic acid = NH3 + L-Glutamate
- ModelSEED rxn30416 (nitrilase; NTRLASE3; Probable hydrolase NIT2; gamma-Amino-gamma-cyanobutanoate aminohydrolase): 2 H2O + 4-Amino-4-cyanobutanoic acid = NH3 + L-Glutamate
